# Equilibrative nucleoside transporter 4 (gene SLC29A4, UniProt Q7RTT9, HMDBP02655, locus 7p22.1); also called Plasma membrane monoamine transporter, Solute carrier family 29 member 4, hENT4

Organism: Homo sapiens
Location: Cell membrane; Multi-pass membrane protein (Potential); Multi-pass membrane protein (Potential); Apical cell membrane
General function: Involved in nucleoside transmembrane transporter activity
Specific function: Functions as a polyspecific organic cation transporter, efficiently transporting many organic cations such as monoamine neurotransmitters 1-methyl-4-phenylpyridinium and biogenic amines including serotonin, dopamine, norepinephrine and epinephrine. May play a role in regulating central nervous system homeostasis of monoamine neurotransmitters. May be involved in luminal transport of organic cations in the kidney and seems to use luminal proton gradient to drive organic cation reabsorption. Does not seem to transport nucleoside and nucleoside analogs such as uridine, cytidine, thymidine, adenosine, inosine, guanosine, and azidothymidine. In (PubMed:16873718) adenosine is efficiently transported but in a fashion highly sensitive to extracellular pH, with maximal activity in the pH range 5.5 to 6.5. Glu-206 is essential for the cation selectivity and may function as the charge sensor for cationic substrates. Transport is chloride and sodium-independent but appears to be sensitive to changes in membrane potential. Weakly inhibited by the classical inhibitors of equilibrative nucleoside transport, dipyridamole, dilazep, and nitrobenzylthioinosine. May play a role in the regulation of extracellular adenosine concentrations in cardiac tissues, in particular during ischemia
Domains: Nucleoside_tran (PF01733)

## Associated metabolites
Chloride ion; Sodium; Inosine; Dilazep

## Gene Ontology
Component: cell part; membrane
Function: nucleoside transmembrane transporter activity; nucleobase, nucleoside, nucleotide and nucleic acid transmembrane transporter activity; substrate-specific transmembrane transporter activity; transmembrane transporter activity; transporter activity
Process: transport; establishment of localization

## References
PMID 14702039, PMID 15489334, PMID 17393420, PMID 15448143, PMID 12446811, PMID 16873718, PMID 17018840, PMID 17121826